MNXR202195: reaction in the MetaNetX namespace

Reaction: holo-[ACP] (MNXM1091285) + (3R)-3-isocyanylbutanoate (MNXM1378079) + ATP (MNXM3) = diphosphate (MNXM11) + (3R)-3-isocyanylbutanoyl-[ACP] (MNXM1563401) + AMP (MNXM728294)
Not balanced or not checked.
Compounds:
- holo-[ACP] (MNXM1091285; rheaG:9685)
- (3R)-3-isocyanylbutanoate (MNXM1378079; chebi:193085), C5H6NO2, charge -1, SMILES [C-]#[N+][C@H](C)CC(=O)[O-]
- ATP (MNXM3; chebi:30616), C10H12N5O13P3, charge -4, SMILES NC1=NC=NC2=C1N=CN2[C@@H]1O[C@H](COP(=O)([O-])OP(=O)([O-])OP(=O)([O-])[O-])[C@@H](O)[C@H]1O
- diphosphate (MNXM11; chebi:33019), HO7P2, charge -3, SMILES [H]OP(=O)([O-])OP(=O)([O-])[O-]
- (3R)-3-isocyanylbutanoyl-[ACP] (MNXM1563401; rheaG:18456)
- AMP (MNXM728294; chebi:456215), C10H12N5O7P, charge -2, SMILES NC1=NC=NC2=C1N=CN2[C@@H]1O[C@H](COP(=O)([O-])[O-])[C@@H](O)[C@H]1O

The same reaction in each source database:
- Rhea 74959: (3R)-3-isocyanylbutanoate + holo-[ACP] + ATP = (3R)-3-isocyanylbutanoyl-[ACP] + AMP + diphosphate
